MNXR143103: Quinon:iron(III) oxidoreductase

Reaction: 2 Fe(2+) [side 1] + Ubiquinone [side 2] = 2 Fe(3+) [side 1] + Ubiquinol [side 2]
Not balanced or not checked. Transport between compartments.
Compounds:
- Fe(2+) (MNXM1370983; chebi:29033), Fe, charge 2, SMILES [Fe+2]
- Ubiquinone (MNXM9201; biggM:q)
- Fe(3+) (MNXM1370984; chebi:29034), Fe, charge 3, SMILES [Fe+3]
- Ubiquinol (MNXM9199; biggM:qh2)

The same reaction in each source database:
- BiGG FERIRDe (Quinon:iron(III) oxidoreductase): 2 Fe2+ mitochondria [extracellular] + 2 H+ [extracellular] + Ubiquinone [cytosol] = 2 Iron (Fe3+) [extracellular] + Ubiquinol [cytosol]
